MNXR123782: reaction in the MetaNetX namespace

Reaction: (7S,8S)-epoxy-resolvin + H2O = resolvin D2
Mass and charge balanced.
Compounds:
- (7S,8S)-epoxy-resolvin (MNXM1364776; metacycM:CPD66-79), C22H29O4, charge -1, SMILES CC/C=C\C[C@H](O)/C=C/C=C\C=C\C=C\[C@@H]1O[C@H]1C/C=C\CCC(=O)[O-]
- H2O (WATER; mnx:WATER), H2O, charge 0, SMILES [H]O[H]
- resolvin D2 (MNXM740390; chebi:133367), C22H31O5, charge -1, SMILES CC/C=C\C[C@H](O)[C@H](O)/C=C/C=C/C=C\C=C\[C@@H](O)C/C=C\CCC(=O)[O-]
EC numbers: 3.3.2; 3.3.2.-

The same reaction in each source database:
- MetaCyc RXN66-516: (7S,8S)-epoxy-resolvin + H2O => resolvin D2
- ModelSEED rxn41464: H2O + 7,8-epoxy-17S-hydroxy-docosahexaenoate = Resolvin D2
